Organism: Exiguobacterium artemiae (strain DSM 17290 / CCUG 55495 / CIP 109462 / JCM 13490 / 255-15) (Exiguobacterium sibiricum)

Sub-pathway: acetyl-CoA from acetate
Step 1 of 2: Acetate kinase, gene ackA (Exig_2226), UniProt B1YKC5, EC 2.7.2.1
  acetate + ATP = acetyl phosphate + ADP [RHEA:11352]
  Cofactors: Mg(2+), Mn(2+)
  Location: Cytoplasm
  Evidence for the pathway: by sequence model

Pathway: acetyl-CoA biosynthesis (metabolic intermediate biosynthesis) in Exiguobacterium artemiae (strain DSM 17290 / CCUG 55495 / CIP 109462 / JCM 13490 / 255-15) (Exiguobacterium sibiricum).
